Imatinib Mesylate
Chlorocebus aethiops, Comparative Toxicogenomics Database, MeSH D000068877

Imatinib Mesylate results in decreased phosphorylation of protein:
- ABL1 (PMID 12032135)

Imatinib Mesylate results in increased phosphorylation of protein:
- AKT1 (PMID 12032135)

Interactions in context:
- Imatinib Mesylate inhibits the reaction [Tretinoin results in increased phosphorylation of MAPK14 protein] (PMID 12032135)
